Groundwater Elusimicrobia are metabolically diverse compared to gut microbiome Elusimicrobia and some have a novel nitrogenase paralog
Groundwater Elusimicrobia are metabolically diverse compared to gut microbiome Elusimicrobia and some have a novel nitrogenase paralog. Raphaël Méheust, et al. ISME J. 2020 Dec;14(12):2907-2922. PMC7785019, F4

a Lineage IV and V. b Lineage IX. Abbreviations not defined in the text: GHS, glycoside hydrolases; TCA, tricarboxylic acid cycle; 2-oxo, 2-oxoglutarate; Suc-CoA, succinyl-CoA; DH, dehydrogenase; HYD, hydrogenase; PPi, pyrophosphate; Pi, inorganic phosphate; PRPP, Phosphoribosyl pyrophosphate; G3P, glyceraldehyde-3-phosphate; PEP, phosphoenolpyruvate; OAA, oxaloacetate; MEP pathway, 2-C-methyl-D-erythritol 4-phosphate/1-deoxy-D-xylulose 5-phosphate pathway; IPP, isopentenyl pyrophosphate; DMAPP, dimethylallylpyrophosphate; FeS, FeS oxidoreductase; ETF, electron transfer flavoprotein; ETF:QO, Electron-transferring flavoprotein dehydrogenase/ubiquinone oxidoreductase; BCD/ETFAB, butyryl-CoA dehydrogenase/electron-transfer flavoprotein complex; 3HB-CoA, 3-hydroxybutyryl-CoA dehydrogenase; 3-H-CoA, 3-hydroxyacyl-CoA; 3-keto-CoA, 3-ketoacyl-CoA; H+PPase, proton-translocating pyrophosphatase; Cx V, ATP synthase; Cx I, NADH dehydrogenase; Cx II, succinate dehydrogenase/fumarate reductase; Alt Cx III, alternative complex III; Cx IV, cytochrome c oxidase or cytochrome bd oxidase; NorBC, nitric-oxide reductase; NirS, cytochrome cd1-type nitrite reductase; cyt c, c-type cytochrome; NapA, periplasmic nitrate reductase; NxR, nitrite/nitrate oxidoreductase; NrfAH, nitrite reductase; Mrp, multi-subunit Na+/H+ antiporter; WL pathway, Wood–Ljungdahl pathway; THF, tetrahydrofolate; Rnf, Ferredoxin:NAD+-Oxidoreductase.

Candidate Homo sapiens genes, from OCR of the figure and alias matching: GHS, KLHL27, ACY1, BED, NAPA, NONO
